Pathway: tRNA-queuosine biosynthesis
Organism: Listeria innocua serovar 6a (strain ATCC BAA-680 / CLIP 11262)

Class: tRNA modification

Member: S-adenosylmethionine:tRNA ribosyltransferase-isomerase, gene queA (lin1566), UniProt Q92BI3, EC 2.4.99.17
  7-aminomethyl-7-carbaguanosine(34) in tRNA + S-adenosyl-L-methionine = epoxyqueuosine(34) in tRNA + adenine + L-methionine + 2 H(+) [RHEA:32155]
  Location: Cytoplasm
  Function: Transfers and isomerizes the ribose moiety from AdoMet to the 7-aminomethyl group of 7-deazaguanine (preQ1-tRNA) to give epoxyqueuosine (oQ-tRNA).
  Evidence for the pathway: by sequence model
Member: Queuine tRNA-ribosyltransferase, gene tgt (lin1565), UniProt Q92BI4, EC 2.4.2.29
  7-aminomethyl-7-carbaguanine + guanosine(34) in tRNA = 7-aminomethyl-7-carbaguanosine(34) in tRNA + guanine [RHEA:24104]
  Cofactors: Zn(2+)
  Evidence for the pathway: by sequence model
